A glycan

Properties
  Mass: 998.9
  Composition: (Gal)2 (Glc)1 (GlcNAc)1 (Neu5Ac)1

This glycan is (Gal)2 (Glc)1 (GlcNAc)1 (Neu5Ac)1.
KEGG glycan G11145

References
  Masuda H et al. Substitution of amino acid residue in influenza A virus hemagglutinin affects recognition of sialyl-oligosaccharides containing N-glycolylneuraminic acid. FEBS Lett 464:71-4 (1999) PMID:10611486
